3-Hydroxyanthranilic Acid
Sus scrofa, Comparative Toxicogenomics Database, MeSH D015095

Effects on cell and tissue processes:
- [deoxynivalenol affects regulation of metabolic process] which results in decreased abundance of 3-Hydroxyanthranilic Acid, in Serum (PMID 35307453)
